peoniflorin
Rattus norvegicus, Comparative Toxicogenomics Database, MeSH C015423

Interactions in context:
- iodopravadoline inhibits the reaction [peoniflorin promotes the reaction [[Blood Glucose deficiency co-treated with Oxygen deficiency] results in increased expression of ARG1 mRNA]] (PMID 29560022)
- peoniflorin promotes the reaction [[Blood Glucose deficiency co-treated with Oxygen deficiency] results in increased expression of ARG1 mRNA] (PMID 29560022)
- peoniflorin inhibits the reaction [1-Methyl-4-phenylpyridinium results in increased expression of BAX mRNA] (PMID 27053303)
- peoniflorin inhibits the reaction [1-Methyl-4-phenylpyridinium results in decreased expression of BCL2 mRNA] (PMID 27053303)
- peoniflorin inhibits the reaction [1-Methyl-4-phenylpyridinium results in increased activity of CASP3 protein] (PMID 27053303)
- iodopravadoline inhibits the reaction [peoniflorin inhibits the reaction [[Blood Glucose deficiency co-treated with Oxygen deficiency] results in increased expression of CD68 protein]] (PMID 29560022)
- peoniflorin inhibits the reaction [[Blood Glucose deficiency co-treated with Oxygen deficiency] results in increased expression of CD68 protein] (PMID 29560022)
- iodopravadoline inhibits the reaction [peoniflorin promotes the reaction [[Blood Glucose deficiency co-treated with Oxygen deficiency] results in increased expression of CHI3L3 mRNA]] (PMID 29560022)
- peoniflorin promotes the reaction [[Blood Glucose deficiency co-treated with Oxygen deficiency] results in increased expression of CHI3L3 mRNA] (PMID 29560022)
- iodopravadoline inhibits the reaction [peoniflorin promotes the reaction [[Blood Glucose deficiency co-treated with Oxygen deficiency] results in increased expression of CNR2 mRNA]] (PMID 29560022)
- iodopravadoline inhibits the reaction [peoniflorin promotes the reaction [[Blood Glucose deficiency co-treated with Oxygen deficiency] results in increased expression of CNR2 protein]] (PMID 29560022)
- peoniflorin promotes the reaction [[Blood Glucose deficiency co-treated with Oxygen deficiency] results in increased expression of CNR2 mRNA] (PMID 29560022)
- peoniflorin promotes the reaction [[Blood Glucose deficiency co-treated with Oxygen deficiency] results in increased expression of CNR2 protein] (PMID 29560022)
- iodopravadoline inhibits the reaction [peoniflorin promotes the reaction [[Blood Glucose deficiency co-treated with Oxygen deficiency] results in increased expression of IL10 mRNA]] (PMID 29560022)
- peoniflorin promotes the reaction [[Blood Glucose deficiency co-treated with Oxygen deficiency] results in increased expression of IL10 mRNA] (PMID 29560022)
- iodopravadoline inhibits the reaction [peoniflorin inhibits the reaction [[Blood Glucose deficiency co-treated with Oxygen deficiency] results in increased expression of IL1B mRNA]] (PMID 29560022)
- peoniflorin inhibits the reaction [[Blood Glucose deficiency co-treated with Oxygen deficiency] results in increased expression of IL1B mRNA] (PMID 29560022)
- peoniflorin inhibits the reaction [[Blood Glucose deficiency co-treated with Oxygen deficiency] results in increased expression of IL6 mRNA] (PMID 29560022)
- iodopravadoline inhibits the reaction [peoniflorin promotes the reaction [[Blood Glucose deficiency co-treated with Oxygen deficiency] results in increased expression of MRC1 protein]] (PMID 29560022)
- peoniflorin promotes the reaction [[Blood Glucose deficiency co-treated with Oxygen deficiency] results in increased expression of MRC1 protein] (PMID 29560022)
- iodopravadoline inhibits the reaction [peoniflorin inhibits the reaction [[Blood Glucose deficiency co-treated with Oxygen deficiency] results in increased phosphorylation of MTOR protein]] (PMID 29560022)
- peoniflorin inhibits the reaction [[Blood Glucose deficiency co-treated with Oxygen deficiency] results in increased phosphorylation of MTOR protein] (PMID 29560022)
- iodopravadoline inhibits the reaction [peoniflorin inhibits the reaction [[Blood Glucose deficiency co-treated with Oxygen deficiency] results in increased phosphorylation of NFKBIA protein]] (PMID 29560022)
- peoniflorin inhibits the reaction [[Blood Glucose deficiency co-treated with Oxygen deficiency] results in increased phosphorylation of NFKBIA protein] (PMID 29560022)
- iodopravadoline inhibits the reaction [peoniflorin inhibits the reaction [[Blood Glucose deficiency co-treated with Oxygen deficiency] results in increased expression of NOS2 protein]] (PMID 29560022)
- peoniflorin inhibits the reaction [[Blood Glucose deficiency co-treated with Oxygen deficiency] results in increased expression of NOS2 protein] (PMID 29560022)
- iodopravadoline inhibits the reaction [peoniflorin promotes the reaction [[Blood Glucose deficiency co-treated with Oxygen deficiency] results in increased phosphorylation of PIK3R1 protein]] (PMID 29560022)
- iodopravadoline inhibits the reaction [peoniflorin promotes the reaction [[Blood Glucose deficiency co-treated with Oxygen deficiency] results in increased expression of TGFB1 mRNA]] (PMID 29560022)
- peoniflorin promotes the reaction [[Blood Glucose deficiency co-treated with Oxygen deficiency] results in increased expression of TGFB1 mRNA] (PMID 29560022)
- iodopravadoline inhibits the reaction [peoniflorin inhibits the reaction [[Blood Glucose deficiency co-treated with Oxygen deficiency] results in increased expression of TNF mRNA]] (PMID 29560022)
- peoniflorin inhibits the reaction [[Blood Glucose deficiency co-treated with Oxygen deficiency] results in increased expression of TNF mRNA] (PMID 29560022)

Effects on cell and tissue processes:
- iodopravadoline inhibits the reaction [peoniflorin promotes the reaction [[Blood Glucose deficiency co-treated with Oxygen deficiency] results in increased activation of protein kinase B activity]], in Hippocampus (PMID 29560022)
- peoniflorin promotes the reaction [[Blood Glucose deficiency co-treated with Oxygen deficiency] results in increased activation of protein kinase B activity], in Hippocampus (PMID 29560022)
- peoniflorin results in decreased beta-N-acetylhexosaminidase activity, in Granulocytes (PMID 34415362)
- peoniflorin inhibits the reaction [1-Methyl-4-phenylpyridinium affects calcium ion homeostasis], in PC12 Cells (PMID 27053303)
- peoniflorin inhibits the reaction [1-Methyl-4-phenylpyridinium results in increased cell death], in PC12 Cells (PMID 27053303)
- peoniflorin inhibits the reaction [1-Methyl-4-phenylpyridinium affects mitotic cell cycle], in PC12 Cells (PMID 27053303)
- peoniflorin results in increased negative regulation of calcium ion import, in Granulocytes (PMID 34415362)
- [iodopravadoline results in increased negative regulation of response to drug] which results in decreased susceptibility to peoniflorin, in Hippocampus (PMID 29560022)
- iodopravadoline inhibits the reaction [peoniflorin inhibits the reaction [[Blood Glucose deficiency co-treated with Oxygen deficiency] results in increased positive regulation of microglial cell activation]], in Hippocampus (PMID 29560022)
- iodopravadoline inhibits the reaction [peoniflorin inhibits the reaction [[[Blood Glucose deficiency co-treated with Oxygen deficiency] results in increased positive regulation of microglial cell activation] which results in increased expression of AIF1 protein]], in Hippocampus (PMID 29560022)
- peoniflorin inhibits the reaction [[Blood Glucose deficiency co-treated with Oxygen deficiency] results in increased positive regulation of microglial cell activation], in Hippocampus (PMID 29560022)
- peoniflorin inhibits the reaction [[[Blood Glucose deficiency co-treated with Oxygen deficiency] results in increased positive regulation of microglial cell activation] which results in increased expression of AIF1 protein], in Hippocampus (PMID 29560022)
- iodopravadoline inhibits the reaction [peoniflorin inhibits the reaction [[Blood Glucose deficiency co-treated with Oxygen deficiency] results in increased positive regulation of neuron death]], in CA1 Region, Hippocampal (PMID 29560022)
- iodopravadoline inhibits the reaction [peoniflorin inhibits the reaction [[Blood Glucose deficiency co-treated with Oxygen deficiency] results in increased positive regulation of neuron death]], in Entorhinal Cortex (PMID 29560022)
- peoniflorin inhibits the reaction [[Blood Glucose deficiency co-treated with Oxygen deficiency] results in increased positive regulation of neuron death], in CA1 Region, Hippocampal (PMID 29560022)
- peoniflorin inhibits the reaction [[Blood Glucose deficiency co-treated with Oxygen deficiency] results in increased positive regulation of neuron death], in Entorhinal Cortex (PMID 29560022)
- iodopravadoline inhibits the reaction [peoniflorin inhibits the reaction [[Blood Glucose deficiency co-treated with Oxygen deficiency] results in increased positive regulation of nitric oxide biosynthetic process]], in Hippocampus (PMID 29560022)
- peoniflorin inhibits the reaction [[Blood Glucose deficiency co-treated with Oxygen deficiency] results in increased positive regulation of nitric oxide biosynthetic process], in Hippocampus (PMID 29560022)
- iodopravadoline inhibits the reaction [peoniflorin inhibits the reaction [[Blood Glucose deficiency co-treated with Oxygen deficiency] results in increased positive regulation of protein localization to nucleus]], in Hippocampus (PMID 29560022)
- iodopravadoline inhibits the reaction [peoniflorin inhibits the reaction [[[Blood Glucose deficiency co-treated with Oxygen deficiency] results in increased positive regulation of protein localization to nucleus] which affects the localization of RELA protein]], in Hippocampus (PMID 29560022)
- peoniflorin inhibits the reaction [[Blood Glucose deficiency co-treated with Oxygen deficiency] results in increased positive regulation of protein localization to nucleus], in Hippocampus (PMID 29560022)
- peoniflorin inhibits the reaction [[[Blood Glucose deficiency co-treated with Oxygen deficiency] results in increased positive regulation of protein localization to nucleus] which affects the localization of RELA protein], in Hippocampus (PMID 29560022)
- iodopravadoline inhibits the reaction [peoniflorin affects the reaction [[Blood Glucose deficiency co-treated with Oxygen deficiency] results in increased regulation of microglia differentiation]], in CA1 Region, Hippocampal (PMID 29560022)
- peoniflorin affects the reaction [[Blood Glucose deficiency co-treated with Oxygen deficiency] results in increased regulation of microglia differentiation], in CA1 Region, Hippocampal (PMID 29560022)
- peoniflorin inhibits the reaction [1-Methyl-4-phenylpyridinium affects regulation of mitochondrial membrane potential], in PC12 Cells (PMID 27053303)
